# PhoP regulon

Organism: Bacillus subtilis 168
Source: DBTBS 4.1
Positions: relative to the transcription start

PhoP is phosphorylated by PhoR sensor kinase. PhoP~P binds to DNA only(?) under phosphate starvation condition. A consensus core PhoP-binding region composed of four TT(A/T)ACA direct repeats each separated by 5+-2 non-conserved nucleotides was identified.

Activated targets (12):
Operon glpTQ
  - glpQ, glycerophosphodiester phosphodiesterase (exolytic cleavage of individual teichoic acid monomer units): SigA promoter, site GAAAGACACATAAAAGATTAATAGTTTTCCAACACGCCGTTTACATCCGT at -65:-16, Antelmann H, et al. (2000): NB DB 2D-PAGE; Allenby NE, et al. (2005): DB AR
- phoA, alkaline phosphatase A: SigA promoter, site GCGTTTTTTCATTTCCTTACAAGGCTTTACTTATTGTTTACATGATCAACAGCCGCATTTAACAAAGTT at -87:-20, Liu W, et al. (1998): DP GS RO FT; Allenby NE, et al. (2005): DB AR NB; phoB-ydhF phoB SigA; SigE Positive (SigA promoter); Negative (SigE promoter) 621529..621587 -65:-7 (SigA); +18:+76 (SigE) TCTTGTAAATCCAATCTTTAAAATCGATTAATACTAGCTTAACAGTTTAAAAATATAAT Liu W, et al. (1997): GS FT; Abdel-Fattah WR, et al. (2005): RG; in-vitro transcription assay; FT; Allenby NE, et al. (2005): DB AR; phoB-ydhF phoB SigE Negative (SigE promoter) 621591..621639 -35:+14 CTAAAACTTCTCATAAAAGAATAACCATTATTTAAGGGTGCCAGTTCAT Abdel-Fattah WR, et al. (2005): RG; in-vitro transcription assay; FT
- phoD, secreted phosphodiesterase (endo-hydrolysis at non-specific sites throughout the cell wall teichoic acid polymer): SigA promoter, site TTCAGCGCTTACAATCAGTTCACACTTCTTCACAGTCGTTTAACAATGAT at -66:-17, Eder S, et al (1999): PE FT; Allenby NE, et al. (2005): DB AR; phoPR phoP SigA Positive 2978727..2978755 None TGTCATGAAAGTATTATCCTAATAAAAAG Paul S, et al. (2004): FT RG; phoPR phoP SigA Positive 2978619..2978672 None ATCATAAACGTCTTTATTTCTTTTAAAAATGATGTAAAAGGCGAATTGTCGGAA Pragai Z, et al. (2004): FT GS; Paul S, et al. (2004): FT RG; phoPR phoP SigA Positive 2978561..2978600 None ATAAAATCATGAAACATGTTAAGATGACATAAAATAGAGA Pragai Z, et al. (2004): FT GS; phoPR phoP SigA Positive 2978455..2978483 None ATTGTTACTCTTTTACAGTACAATTTGGA Paul S, et al. (2004): FT RG
Operon pst
  - pstS, phosphate ABC transporter (phosphate binding lipoprotein): SigA promoter, site CACTGATTTACAAAACCTTAACATTCGGTTCAAACCCTTTTTACATAGAAC at -66:-15, Liu W, et al. (1998): DP GS FT; Qi Y, at al. (1997): PE RG; Allenby NE, et al. (2005): DB AR
Operon resABCDE
  - resA, extracytoplasmic thioredoxin involved in cytochrome c maturation (lipoprotein): SigA promoter, site ACGCTTTCTAAATTTCACATAACCTTCAAAAAGTAAGAAATGTGAAATGAACGTGCAATGATATAATT at -72:-6, Birkey SM, et al. (1998): GS FT
Operon skf
  - ybcO: SigA promoter, Allenby NEE, et al. (2006): DB RG NB GS
Operon tuaABCDEFGH
  - tuaA: SigA promoter, site ATTCACACTTCTTAACATACCATTTACATCCAATTAACATCCGTC at -62:-18, Liu W, et al. (1998): DB GS FT; Soldo B, et al. (1999): PE RG; Allenby NE, et al. (2005): DB AR
- vpr, extracellular serine protease: Allenby NE, et al. (2005): DB AR NB; yfkN yfkN None Positive 859541..859567 None AATAGTTACAAAATATTCTTACAATAG Allenby NE, et al. (2005): DB RG AR NB
- yhbH, factor involved in shape determination: SigE promoter, Pragai Z, et al. (2002): RG DB; yjdB yjdB None Positive 1270144..1270167 None ATTATTAACATTTATTTACAAGGA Allenby NE, et al. (2005): DB AR NB
Operon ykzB-ykoL
  - ykoL, hypothetical protein: SigA promoter, site AAAATCTTCGTAAACATAAATTCTTTACATTAGATTCATACCACGTTCATTTAAAAAGAG at -72:-13, Robichon D, et al. (2000): RG PE; Pragai Z, et al. (2004): FT GS; Abdel-Fattah WR, et al. (2005): RO
- yttP: Pragai Z, et al. (2002): DB
- yurI: Allenby NE, et al. (2005): DB AR RG NB

Repressed targets (3):
Operon resABCDE
  - resD, two-component response regulator (ResD / ResE): SigA promoter, site CGACACAGTTCTCAAACTTTCTCACGATTTGATAAAATGAAAGTAACAGAAGGAAAGCAGGGGGAAAACA at -45:+25, Birkey SM, et al. (1998): GS FT
Operon tagAB
  - tagA, N-acetylmannosamine (ManNAc) C4 hydroxyl of a membrane-anchored N-acetylglucosaminyl diphospholipid (GlcNAc-pp-undecaprenyl, lipid I) glycosyltransferase: SigA promoter, site GGAAACATATTTAAATTTAATGTAAAGATAATGTTAATCCTTTGTTGAAGATTTATGTTAAAATATAAGGTAGCTTGATTTTGCTT at -70:+16, Liu W, et al. (1998): DB FT; SigA promoter, site CGGTTTTTAACTATATAAATAGAATCTTAA at +28:+57, Liu W, et al. (1998): DB FT; SigA promoter, site AACAGAGACTATTCACAATATTCCTTATGTTAACAGTAACT at +79:+115, Liu W, et al. (1998): DB FT
Operon tagDEF
  - tagD, glycerol-3-phosphate cytidylyltransferase: SigA promoter, site GTCTGAGTGTAATTACATATTTTGGAATGTTTTTCTCCTCATGAGTACTTAACCTTTTTTA at -81:-12, Liu W, et al. (1998): DB FT; SigA promoter, site ATGAAAAAAGTTATCACATATGGAACTTTTGATTTACTGCATTGGGG at +122:+168, Liu W, et al. (1998): DB FT; SigA promoter, site TGTTTTTAATAGTGTTTAACATTAGGAA at +79:+106, Liu W, et al. (1998): DB FT

Regulator gene: two-component response regulator
Factor type: LuxR/UhpA
Consensus sequence: TT(A/T/C)ACA-N3 to N7-TT(A/T/C)ACA
